Curated chemical-gene interactions, Comparative Toxicogenomics Database
Organism: organism not stated

Interactions in context:
- the compound binds to and results in increased activity of HTR1A protein (PMID 18581099)

Compound: 4-(benzodioxan-5-yl)-1-(indan-2-yl)piperazine (MeSH C079549)
